Pathway figure: Molecular targets and mechanisms of O-GlcNAcylation in the central nervous system
Paper: Brain O-GlcNAcylation: Bridging physiological functions, disease mechanisms, and therapeutic applications. Liping Chen, et al. Mol Psychiatry. 2025 Mar 3;30(6). PMC12092303, F2
Automatic matches of the figure's words to Homo sapiens gene names (unchecked): OGT, TH, OGA, BMAL1, MTOR, AGRP, GLI2, SOX2, STAT3, RHOA, SHH

Caption: O-GlcNAcylation in neural stem cell (NSC), neural progenitor cell, neuron, astrocyte, and microglia target diverse proteins and downstream signaling pathway to regulate diverse neurodevelopmental and physiological functions
